Curated chemical-gene interactions, Comparative Toxicogenomics Database
Organism: Danio rerio

Interactions in context:
- PINK1 protein affects the susceptibility to the compound (PMID 28366621)

Effects on cell and tissue processes:
- [[PINK1 protein affects the susceptibility to the compound] which affects thigmotaxis] which affects multicellular organismal movement, in Embryo, Nonmammalian (PMID 28366621)
- [PINK1 protein affects the susceptibility to the compound] which affects thigmotaxis, in Embryo, Nonmammalian (PMID 28366621)

Compound: piericidin A (MeSH C100213)
